Cullen corylifolium extract
Homo sapiens, Comparative Toxicogenomics Database, MeSH C000612485

Cullen corylifolium extract results in decreased activity of protein:
- CES1 (PMID 26560012)
